CPD-10359 (cpd22650) in ModelSEED biochemistry

formula C15H5O2R9, charge 0; SMILES *c1c(*)c(*)c([C@H]2Oc3c(*)c(*)c(*)c(*)c3C[C@@H]2O)c(*)c1*

Synonyms: a (2R,3S)-flavan-3-ol; a 2,3-trans-flavan-3-ol

MetaCyc CPD-10359

Formed in:
- CPD-11512 <=> CPD-10359 (rxn21050)
Consumed in:
- CPD-10359 + CPD-10414 <=> 2 H+ + PA-N (rxn21046)
- UDP-glucose + CPD-10359 <=> UDP + H+ + 2R-3S-Flavan-3-O-glucosides (rxn43402)
- H2O + NADP + CPD-10359 <=> NADPH + H+ + CPD-11512 (rxn48050)